Organism: Saccharomyces cerevisiae S288C
Location: Cell membrane; Multi-pass membrane protein
General function: Involved in transmembrane transport
Specific function: Transports pantothenate into the cell. Also involved in the catabolite repression-mediated regulation of ergosterol biosynthesis and in fenpropimorph resistance

Metabolites:
(R)-Pantothenic acid; hydron

Gene Ontology:
Process: transmembrane transport; establishment of localization; transport

References:
PMID 1332309, PMID 1574125, PMID 8313894, PMID 8771708, PMID 10373490, PMID 14562106, PMID 16847258

Protein: Pantothenate transporter FEN2 (FEN2, YCR028C, UniProt P25621); also called Fenpropimorph resistance protein 2